MNXR199080: UDP-3-O-[(3R)-3-hydroxyacyl]-N-acetyl-alpha-D-glucosamine amidohydrolase

Reaction: UDP-3-O-[(3R)-3-hydroxyacyl]-alpha-D-glucosamine + acetate = UDP-3-O-[(3R)-3-hydroxyacyl]-N-acetyl-alpha-D-glucosamine + H2O
Not balanced or not checked.
EC numbers: 3.5.1.108 (UDP-3-O-acyl-N-acetylglucosamine deacetylase)

The same reaction in each source database:
- KEGG R12926 (UDP-3-O-[(3R)-3-hydroxyacyl]-N-acetyl-alpha-D-glucosamine amidohydrolase): UDP-3-O-[(3R)-3-hydroxyacyl]-N-acetyl-alpha-D-glucosamine + H2O <=> UDP-3-O-[(3R)-3-hydroxyacyl]-alpha-D-glucosamine + Acetate
